Nogales2020 - Genome-scale metabolic network of Pseudomonas putida (iJN1462) (BioModels BIOMD0000001093): Biosynthesis of type II polyketide products
Organism: Pseudomonas putida
1 reaction and 2 genes.
The model assigns no subsystems; reactions are grouped by the KEGG pathway of their KEGG reaction, so a group may be only a fragment of its pathway.

reaction | equation | compartment | EC | gene rule | PMID
FMN reductase | FMN + H+ + NADH → Reduced FMN + NAD+ | cytosol | 1.5.1.41, 1.5.1.42, 1.5.1.36, 1.5.1.39, 1.5.1.- | fpr-II [PP_4646] or msuE [PP_2764] | -

Genes: fpr-II, msuE